# Phosphatidylethanolamine Biosynthesis PE(13D5/13M5) (SMP0030347, PW031229)

Organism: Homo sapiens
Category: Metabolite Pathway / Metabolic

## Steps
1. Ethanolamine + Adenosine triphosphate => Adenosine diphosphate + Hydrogen Ion + O-Phosphoethanolamine; catalyst: Choline kinase alpha (CHKA); EC 2.7.1.82
2. Cytidine triphosphate + O-Phosphoethanolamine => CDP-Ethanolamine + Pyrophosphate; catalyst: Ethanolamine-phosphate cytidylyltransferase (PCYT2); EC 2.7.7.14
3. CDP-Ethanolamine + DG(13D5/13M5/0:0) => Cytidine monophosphate + PE(13D5/13M5); catalyst: Choline/ethanolaminephosphotransferase 1 (CEPT1)
4. L-Serine + PC(13D5/13M5) => Choline + PS(13D5/13M5); catalyst: Phosphatidylserine synthase 1 (PTDSS1); EC 2.7.8.-
5. PS(13D5/13M5) => PE(13D5/13M5) + Carbon dioxide; catalyst: Phosphatidylserine decarboxylase proenzyme (PISD)

## Linked pathways
Phosphatidylcholine Biosynthesis via PC(13D5/13M5)

## Proteins
Phosphatidylserine synthase 1 (PTDSS1, P48651); Phosphatidylserine decarboxylase proenzyme (PISD, Q9UG56); Ethanolamine-phosphate cytidylyltransferase (PCYT2, Q99447); Choline/ethanolaminephosphotransferase 1 (CEPT1, Q9Y6K0); Choline kinase alpha (CHKA, P35790)

## Metabolites
Adenosine diphosphate; Adenosine triphosphate; CDP-Ethanolamine; Carbon dioxide; Choline; Cytidine monophosphate; Cytidine triphosphate; DG(13D5/13M5/0:0); Ethanolamine; Hydrogen Ion; L-Serine; O-Phosphoethanolamine; PC(13D5/13M5); PE(13D5/13M5); PS(13D5/13M5); Pyrophosphate

## Summary
Phosphatidylethanolamines (PE) are a class of phospholipids that incorporate a phosphoric acid headgroup into a diacylglycerol backbone. They are the second most abundant phospholipid in eukaryotic cell membranes, and contrary to phosphatidylcholine, it is concentrated with phosphatidylserine in the cell membrane's inner leaflet. In Homo sapiens, there exist two phosphatidylethanolamine biosynthesis pathways. In the visualization, all enzymes that are dark green in colour are membrane-localized. The first pathway synthesizes phosphatidylethanolamine from ethanolamine via the Kennedy pathway. First, the cytosol-localized enzyme choline/ethanolamine kinase catalyzes the conversion of choline into phosphocholine. Second, choline-phosphate cytidylyltransferase, localized to the endoplasmic reticulum membrane, catalyzes the conversion of phosphocholine to CDP-choline. Last, choline/ethanolaminephosphotransferase catalyzes phosphatidylcholine biosynthesis from CDP-choline. It requires either magnesium or manganese ions as cofactors. Phosphatidylethanolamine is also synthesized from phosphatidylserine at the mitochondrial inner membrane by phosphatidylserine decarboxylase. Phosphatidylserine, itself, is synthesized using a base-exchange reaction with phosphatidylcholine. This reaction is catalyzed by phosphatidylserine synthase which is located in the endoplasmic reticulum membrane.

## References
PMID 22791820, PMID 10893425, PMID 19915674, PMID 1618328, PMID 16554811, PMID 15489334, PMID 9083101, PMID 14702039